Ortholog: small nucleolar RNA SNORA68
KEGG ortholog K26360
Symbol: SNORA68, U68

Functional classification:
* KEGG Orthology (KO) > Brite Hierarchies > Protein families: genetic information processing > Ribosome biogenesis
* KEGG Orthology (KO) > Brite Hierarchies > RNA family > Non-coding RNAs
* Ribosome biogenesis > Related small nucleolar RNAs > Box H/ACA snoRNAs > SnoRNAs act as guides for pseudouridynation
* Non-coding RNAs > Small nucleolar RNA

Genes in model organisms:
* Homo sapiens (human): SNORA68B, 124900203, 124900395, 124900492, SNORA68
* Mus musculus (house mouse): Snora68, Gm22331, Gm22661, Gm23877
* Caenorhabditis elegans (nematode): F25G6.18
* Rattus norvegicus (rat): 120097214, 120097581, 120097974

References:
* Ganot P et al. Site-specific pseudouridine formation in preribosomal RNA is guided by small nucleolar RNAs. Cell 89:799-809 (1997) PMID:9182768
